arsenite methylation (bacterial) (MetaCyc pathway; reactions matched in BKMS-react)

- no enzyme assigned: arsenous acid + glutathione = arsenic triglutathione + H2O
   note: |FRAME: GLUTATHIONE Glutathione| (GSH) is the major thiol in mammalian cells, present at millimolar concentrations. It reacts readily with As(III) to form the triglutathione complex inside cells |CITS: [7841340]|. Some microorganisms use thiols other than GSH as their major intracellular reductant and may form different As—thiol conjugates |CITS: [25325836]|.  The |FRAME: CPD-22658| complex is unstable in vitro, and dithiols (such as cysteine groups of |FRAME: EC-2.1.1.137|) can readily abstract As(III) from it |CITS: [25325836]|.; natural substrates
   ids: MetaCyc RXN-21019
- no enzyme assigned: S-adenosyl-L-methionine + arsenite-[arsenite methyltransferase] + reduced thioredoxin = S-adenosyl-L-homocysteine + methylarsenite-[arsenite methyltransferase] + oxidized thioredoxin + H+
   note: natural substrates, generic, protein
   ids: MetaCyc RXN-22333
- no enzyme assigned: S-adenosyl-L-methionine + methylarsenite-[arsenite methyltransferase] + reduced thioredoxin = S-adenosyl-L-homocysteine + dimethylarsenite-[arsenite methyltransferase] + oxidized thioredoxin + H+
   note: natural substrates, generic, protein
   ids: MetaCyc RXN-22334
- no enzyme assigned: S-adenosyl-L-methionine + dimethylarsenite-[arsenite methyltransferase] + reduced thioredoxin = S-adenosyl-L-homocysteine + trimethylarsane + [arsenite methyltransferase] + oxidized thioredoxin + H+
   note: natural substrates, generic, protein
   ids: MetaCyc RXN-22336
- no enzyme assigned: arsenic triglutathione + [arsenite methyltransferase] = arsenite-[arsenite methyltransferase] + glutathione
   note: natural substrates, protein
   ids: MetaCyc RXN-22332
- no enzyme assigned: methylarsenite-[arsenite methyltransferase] + H2O = methylarsonous acid + [arsenite methyltransferase]
   note: natural substrates, protein
   ids: MetaCyc RXN-22329
- no enzyme assigned: dimethylarsenite-[arsenite methyltransferase] + H2O = dimethylarsinous acid + [arsenite methyltransferase]
   note: natural substrates, protein
   ids: MetaCyc RXN-22335
Gene names in square brackets are Swiss-Prot proteins with that EC number.